MNXR189584: Hydroxymethylpyrimidine kinase (CTP)

Reaction: CDP + 4-amino-2-methyl-5-(phosphooxymethyl)pyrimidine + H(+) = CTP + 4-amino-5-hydroxymethyl-2-methylpyrimidine
Mass and charge balanced.
Compounds:
- CDP (MNXM1102191; chebi:58069), C9H12N3O11P2, charge -3, SMILES NC1=NC(=O)N([C@@H]2O[C@H](COP(=O)([O-])OP(=O)([O-])[O-])[C@@H](O)[C@H]2O)C=C1
- 4-amino-2-methyl-5-(phosphooxymethyl)pyrimidine (MNXM1104391; chebi:58354), C6H8N3O4P, charge -2, SMILES CC1=NC(N)=C(COP(=O)([O-])[O-])C=N1
- H(+) (MNXM1; mnx:PROTON), H, charge 1, SMILES [H+]
- CTP (MNXM1103718; chebi:37563), C9H12N3O14P3, charge -4, SMILES NC1=NC(=O)N([C@@H]2O[C@H](COP(=O)([O-])OP(=O)([O-])OP(=O)([O-])[O-])[C@@H](O)[C@H]2O)C=C1
- 4-amino-5-hydroxymethyl-2-methylpyrimidine (MNXM1104899; chebi:16892), C6H9N3O, charge 0, SMILES CC1=NC(N)=C(CO)C=N1

The same reaction in each source database:
- BiGG HMPK2 (Hydroxymethylpyrimidine kinase (CTP)): 4-Amino-2-methyl-5-phosphomethylpyrimidine + CDP C9H12N3O11P2 + H+ = 4-Amino-5-hydroxymethyl-2-methylpyrimidine + CTP C9H12N3O14P3
- ModelSEED rxn10625 (hydroxymethylpyrimidine kinase (CTP); HMPK2): CTP + Toxopyrimidine = H+ + CDP + 4-Amino-5-phosphomethyl-2-methylpyrimidine
